Equilin
Gasterosteus aculeatus, Comparative Toxicogenomics Database, MeSH D004857

Equilin results in increased activity of protein:
- ESR1 (PMID 24689804)
